Complex: ADRB1-Nos1 complex
Organism: Mammalia
Source: CORUM 5.0

Subunits:
1. ADRB1
2. Nos1